Branched-chain-amino-acid aminotransferase, cytosolic (BAT2, YJR148W, UniProt P47176); also called BCAT, Protein TWT2

Organism: Saccharomyces cerevisiae S288C
EC: 2.6.1.42
Location: Cytoplasm
General function: Involved in catalytic activity
Specific function: Catalyzes the first reaction in the catabolism of the essential branched chain amino acids leucine, isoleucine, and valine. Involved in cell cycle regulation

Reactions:
L-Valine + Oxoglutaric acid => L-Glutamic acid + Alpha-Ketoisovaleric acid
L-Leucine + Oxoglutaric acid => L-Glutamic acid + Ketoleucine
L-Isoleucine + hydron => Carbon dioxide + (S)-3-methyl-2-oxovaleric acid
(2S)-2-Isopropyl-3-oxosuccinate + hydron => Ketoleucine + Carbon dioxide
Oxoglutaric acid + L-Isoleucine <=> L-Glutamic acid + (S)-3-methyl-2-oxovaleric acid
L-Leucine + Oxoglutaric acid <=> Ketoleucine + L-Glutamic acid
Oxoglutaric acid + L-Valine <=> L-Glutamic acid + Alpha-Ketoisovaleric acid

Pathways:
Isoleucine degradation (PW002491); Leucine Degradation (PW002490); Pantothenate and CoA biosynthesis (PW002463); Valine Degradation (PW002489); Pantothenate and CoA biosynthesis (ec00770); Valine, leucine and isoleucine biosynthesis (ec00290); Valine, leucine and isoleucine degradation (ec00280)

Metabolites:
L-Isoleucine; L-Valine; Oxoglutaric acid; (S)-3-methyl-2-oxovaleric acid; L-Glutamic acid; Alpha-Ketoisovaleric acid; L-Leucine; Ketoleucine; (2S)-2-Isopropyl-3-oxosuccinate; hydron; Carbon dioxide

Gene Ontology:
Function: transferase activity, transferring nitrogenous groups; transaminase activity; branched-chain-amino-acid transaminase activity; catalytic activity; transferase activity
Process: metabolic process; cellular metabolic process; cellular amino acid and derivative metabolic process; cellular amino acid metabolic process; branched chain family amino acid metabolic process

References:
PMID 8798704, PMID 8702755, PMID 8641269, PMID 14562106, PMID 18407956